Glycolysis in Natronomonas pharaonis (strain ATCC 35678 / DSM 2160 / CIP 103997 / JCM 8858 / NBRC 14720 / NCIMB 2260 / Gabara) (Halobacterium pharaonis)

Class: Carbohydrate degradation

Sub-pathway: D-glyceraldehyde 3-phosphate and glycerone phosphate from D-glucose
Step 2 of 4: Probable glucose-6-phosphate isomerase, gene pgi (NP_4992A), UniProt Q3IMS0, EC 5.3.1.9
  alpha-D-glucose 6-phosphate = beta-D-fructose 6-phosphate [RHEA:11816]
  Location: Cytoplasm
  Function: Catalyzes the reversible isomerization of glucose-6-phosphate to fructose-6-phosphate.
  Evidence for the pathway: by sequence model

Sub-pathway: pyruvate from D-glyceraldehyde 3-phosphate
Step 1 of 5: Glyceraldehyde-3-phosphate dehydrogenase, gene gap (NP_0012A), UniProt Q3IUT3, EC 1.2.1.59
  D-glyceraldehyde 3-phosphate + phosphate + NADP(+) = (2R)-3-phospho-glyceroyl phosphate + NADPH + H(+) [RHEA:10296]
  D-glyceraldehyde 3-phosphate + phosphate + NAD(+) = (2R)-3-phospho-glyceroyl phosphate + NADH + H(+) [RHEA:10300]
  Location: Cytoplasm
  Evidence for the pathway: by sequence model
Step 2 of 5: Phosphoglycerate kinase, gene pgk (NP_4130A), UniProt Q3INZ6, EC 2.7.2.3
  (2R)-3-phosphoglycerate + ATP = (2R)-3-phospho-glyceroyl phosphate + ADP [RHEA:14801]
  Location: Cytoplasm
  Evidence for the pathway: by sequence model
Step 3 of 5: 2,3-bisphosphoglycerate-independent phosphoglycerate mutase, gene gpmI (NP_1964A), UniProt Q3IS17, EC 5.4.2.12
  (2R)-2-phosphoglycerate = (2R)-3-phosphoglycerate [RHEA:15901]
  Cofactors: Mn(2+)
  Function: Catalyzes the interconversion of 2-phosphoglycerate and 3-phosphoglycerate.
  Evidence for the pathway: by sequence model
Step 4 of 5: Enolase, gene eno (NP_2846A), UniProt Q3IQT0, EC 4.2.1.11
  (2R)-2-phosphoglycerate = phosphoenolpyruvate + H2O [RHEA:10164]
  Cofactors: Mg(2+)
  Location: Cytoplasm. Secreted. Cell surface
  Function: Catalyzes the reversible conversion of 2-phosphoglycerate (2-PG) into phosphoenolpyruvate (PEP). It is essential for the degradation of carbohydrates via glycolysis.
  Evidence for the pathway: by sequence model
